# CUX2
Organism: Homo sapiens
Identifier: O14529
Protein name: Homeobox protein cut-like 2

Regulation collected from pathway and interaction resources:
- CREB1 (Cyclic AMP-responsive element-binding protein 1) activates CUX2 [SPIKE; PMID 20864035]
- CSNK2A1 (Casein kinase II subunit alpha) acts on CUX2 [HPRD, PhosphoPoint; PMID 9446557]
- FOXP3 (Forkhead box protein P3) regulates transcription of CUX2 [HTRIdb; PMID 20554955]
- LMX1A (LIM homeobox transcription factor 1-alpha) induces transcription of CUX2 [SIGNOR; PMID 30770393]
- Transcription factors without a cited paper, each regulates transcription of CUX2: AR, ERG [IntAct, ReMap, DoRothEA confidence B]

Intercellular roles and location: intracellular